FYB1 (Homo sapiens): relations recorded in Comparative Toxicogenomics Database
This database curates links between chemicals and genes. Its gene-to-gene pairs are inferred by rule, often only because both genes are linked to the same chemical, so the cited papers may not show a direct effect.

FYB1 is affected by 3,4-dichloroaniline [PMID 24172598]; Arsenic [PMID 25304211]; Arsenic Trioxide [PMID 15761015]; CGP 52608 [PMID 28238834]; Gold [PMID 29705079]; N(alpha)-methyl-L-tryptophan [PMID 31054353]; Silver [PMID 28959546]; aflatoxin B1 [PMID 27153756]; all-trans-retinoic acid [PMID 15498508, 16129123, 16249480, 33167477]; bathocuproine disulfonic acid [PMID 15477007]; benzo[a]pyrene [PMID 20064835, 21569818, 27901495, 32717239]; bisphenol A [PMID 31601247]; butanal [PMID 26079696]; cadmium atom [PMID 35301059]; cadmium dichloride [PMID 26472689]; clothianidin [PMID 31626844]; cobalt dichloride [PMID 19376846]; diuron [PMID 24172598]; fonofos [PMID 22847954]; ionomycin [PMID 15477007, 25613284]; irinotecan [PMID 18927307]; isotretinoin [PMID 18769122]; methotrexate [PMID 17400583]; methylarsonous acid [PMID 22108045]; nickel atom [PMID 24768652].
FYB1 is affected by paracetamol [PMID 26690555]; parathion [PMID 22847954]; phorbol 13-acetate 12-myristate [PMID 15477007, 25613284]; pyrrolidine dithiocarbamate [PMID 15477007]; silicon dioxide [PMID 25351596, 25895662]; sodium arsenite [PMID 24516582]; tamibarotene [PMID 15498508]; terbufos [PMID 22847954]; vanadyl sulfate [PMID 16330358]; zoledronic acid [PMID 24714768].
FYB1 is in a complex with RORA.